Possible Homo sapiens genes, matched automatically to the figure's text: GDNF, BMP2, BMP4, NPY
Possible Mus musculus genes, matched automatically to the figure's text: Gdnf, Bmp2, Bmp4, Npy, Fosb

Caption: A possible schema for the signaling processes involved in GDNF/Ret-independent budding of the Wolffian duct, incorporating the study's in vitro pathway findings and existing knowledge. Arrowheads indicate stimulatory signal. T-capped lines indicate inhibitory signal. Observations from the results of this study are highlighted in blue. A role for BMP4, PKA and activin in budding regulation has been previously established (; ; ). PI3K = phosphoinositide 3-kinase; PKA = protein kinase A; BMP4 = bone morphogenetic protein 4; JNK = Jun N-terminal kinases; FosB = FBJ murine osteosarcoma viral oncogene homolog B; AP-1 = activator protein-1 transcription factor.
Paper: GDNF-independent ureteric budding: role of PI3K-independent activation of AKT and FOSB/JUN/AP-1 signaling. James B. Tee, et al. Biol Open. 2013 Sep 15;2(9):952-959. PMC3773342, F9
Pathway figure: Proposed signaling process for GDNF-independent UB outgrowth
